Avideoxycholate
KEGG compound C20867
Also called: Avideoxycholic acid; 3alpha,16alpha-Dihydroxy-5beta-cholan-24-oic acid

Properties:
  Formula: C24H40O4
  Exact mass: 392.2927
  Mol weight: 392.57

Pathways:
  Secondary bile acid biosynthesis (map00121)

Classification:
  Lipids > ST  Sterol lipids > ST04 Bile acids and derivatives > ST0401 C24 bile acids, alcohols, and derivatives

Cross-references:
  PubChem: 254741333
  ChEBI: 186792
  LIPIDMAPS: LMST04010447
